Organism: Homo sapiens

Regulation collected from pathway and interaction resources:
E2F4 (Transcription factor E2F4) regulates transcription of [this gene product] [HTRIdb; PMID 17531812]

Intercellular roles and location: intracellular

Target: SAMD7
Identifier: Q7Z3H4
Protein name: Sterile alpha motif domain-containing protein 7